Ligand: gastrin-17
Type: peptide

Targets:
- CCK1 receptor [Cckar] (agonist, full agonist; pIC50 6.1; rat; PMID 1975695)
- CCK2 receptor [Cckbr] (agonist, full agonist, selective; pIC50 8.3; mouse; PMID 1975695)